EC 3.5.3.1: arginase (BRENDA) (part 8 of 8)
Reaction: L-arginine + H2O = L-ornithine + Urea

Protein in Evernia prunastri: studied in [Martin-Falquina 1984, Planelles 1987]; enzyme additionally shows lectin function, binding to the cell wall of both homologous and heterologous algae [Legaz 2004]
Substrates and products in Evernia prunastri: L-arginine + H2O -> L-ornithine + urea [Martin-Falquina 1984, Planelles 1987, Legaz 2004]
Metals and ions in Evernia prunastri: Mn2+ (required for catalysis, enhances lectin function of enzyme) [Legaz 2004]
Inhibitors (-) in Evernia prunastri: Urea [Martin-Falquina 1984]; Ca2+ (inhibitory to enzymic activity in presence of Mn2+, enhances lectin function of enzyme) [Legaz 2004]; binding to lectins is inhibitory to enzymic activity, which is recovered after desorption of the lectin with alpha-D-galactose [Legaz 2004]
Localisation in Evernia prunastri: extracellular [Legaz 2004]
Source tissue in Evernia prunastri: thallus [Planelles 1987]
Post-translational modification in Evernia prunastri: glycoprotein (280 glucose residues, 27 fructose residues, 85 mannose residues per molecule) [Planelles 1987]
Molecular weight in Evernia prunastri: 330000 Da (gel filtration) [Martin-Falquina 1984]; 245000 Da (gel filtration) [Planelles 1987]

Protein in Saccharomyces cerevisiae: studied in [Grody 1987, Green 1989, Benucci 2017]
Natural substrates and products in Saccharomyces cerevisiae: L-arginine + H2O -> L-ornithine + urea [Benucci 2017]
Substrates and products in Saccharomyces cerevisiae: L-arginine + H2O -> L-ornithine + urea [Grody 1987, Green 1989]; L-arginine + H2O -> L-ornithine + urea (mechanism of positive cooperativity. The kinetic characterization of arginase from yeast crude extract indicates that both fermentation temperature and timing clearly affect enzymatic activity, which gradually increases after the inoculum, reaching the highest Vmax value when yeast assimilable nitrogen is nearly completely exhausted and the arginine added to the semi-synthetic grape juice is significantly consumed (approximately 40-50% of its initial level). Yeast arginase shows the best catalytic properties when alcoholic fermentation occurrs at 20°C approximately 3 days after the inoculum) [Benucci 2017]
Metals and ions in Saccharomyces cerevisiae: Mn2+ (activating) [Grody 1987, Green 1989]
KM in Saccharomyces cerevisiae: 15.7 mM for L-Arg [Green 1989]
Specific activity in Saccharomyces cerevisiae: 885 µmol/min/mg [Green 1989]
Subunits in Saccharomyces cerevisiae: trimer (3 * 37000, SDS-PAGE) [Green 1989]; trimer [Benucci 2017]
Molecular weight in Saccharomyces cerevisiae: 37000 Da (3 * 37000, SDS-PAGE) [Green 1989]
pH optimum in Saccharomyces cerevisiae: 9 (assay at) [Benucci 2017]
Temperature optimum in Saccharomyces cerevisiae: 37 °C (assay at) [Benucci 2017]

Protein in Bacillus brevis Nagano: studied in [Kanda 1997]
Substrates and products in Bacillus brevis Nagano: L-arginine + H2O -> L-ornithine + urea [Kanda 1997]
Inhibitors (-) in Bacillus brevis Nagano: L-ornithine [Kanda 1997]; p-hydroxymercuribenzoate [Kanda 1997]
KM in Bacillus brevis Nagano: 12.8 mM for L-Arg [Kanda 1997]
Specific activity in Bacillus brevis Nagano: 414 µmol/min/mg [Kanda 1997]
Subunits in Bacillus brevis Nagano: hexamer (6 * 32000, SDS-PAGE) [Kanda 1997]
Molecular weight in Bacillus brevis Nagano: 32000 Da (6 * 32000, SDS-PAGE) [Kanda 1997]; 180000 Da (gel filtration) [Kanda 1997]
pH optimum in Bacillus brevis Nagano: 10 [Kanda 1997]

Protein in Sus scrofa: studied in [Thengchaisri 2006, Gotoh 2010]; with hypertension due to aortic coarctation [Zhang 2004]
Inhibitors (-) in Sus scrofa: Nomega-hydroxy-nor-L-arginine [Zhang 2004]
Source tissue in Sus scrofa: arteriole (coronary arteriole) [Thengchaisri 2006]; arteriole (coronary arteriole, enzyme activity increases twofold with hypertension. Inhibition of enzyme activity by Nomega-hydroxy-nor-L-arginine or incubation with L-arginine partially restores NO release and dilation to adenosine in hypertrophic vessels) [Zhang 2004]; commercial preparation [Gotoh 2010]; pancreas [Gotoh 2010]
Application in Sus scrofa: medicine (H2O2 specifically impairs endothelium-dependent NO-mediated dilation of coronary microvessels by reducing L-arginine availability through upregulation of enzyme) [Thengchaisri 2006]; medicine (in coronary arteriole, enzyme activity increases twofold with hypertension. Inhibition of enzyme activity by Nomega-hydroxy-nor-L-arginine or incubation with L-arginine partially restores NO release and dilation to adenosine in hypertrophic vessels) [Zhang 2004]; food industry (when milk casein is hydrolyzed at 37°C by using commercial digestive enzymes, pancreatin F and protease A, a significant accumulation of L-ornithine in the hydrolysate and the simultaneous disappearance of L-arginine is noted. Transient but distinct arginase activity, which is sufficiently high for L-ornithine production, is detected in the hydrolysate for a certain period during casein hydrolysis. Findings suggest that an inactive precursor of arginase is contaminated in pancreatin F and is proteolytically activated during the incubation) [Gotoh 2010]

Protein in Glycine max: studied in [Kang 1990]
Substrates and products in Glycine max: L-Arg + H2O -> L-ornithine + urea [Kang 1990]
KM in Glycine max: 83 mM for L-Arg [Kang 1990]
Specific activity in Glycine max: 90 µmol/min/mg [Kang 1990]
Source tissue in Glycine max: axis [Kang 1990]
Molecular weight in Glycine max: 220000 Da (gel fitration) [Kang 1990]; 240000 Da (gradient gel electrophoresis) [Kang 1990]
pH optimum in Glycine max: 9.5 [Kang 1990]
Thermal stability in Glycine max: 4 °C (stable for at least 1 month) [Kang 1990]

Protein in Phaseolus vulgaris: studied in [Carvajal 1996]
Substrates and products in Phaseolus vulgaris: L-arginine + H2O -> L-ornithine + urea [Carvajal 1996]
Metals and ions in Phaseolus vulgaris: Co2+ (activating) [Carvajal 1996]; Mn2+ (activating) [Carvajal 1996]
Inhibitors (-) in Phaseolus vulgaris: EDTA [Carvajal 1996]
KM in Phaseolus vulgaris: 45 mM for L-Arg [Carvajal 1996]
pH optimum in Phaseolus vulgaris: 9.6 [Carvajal 1996]
Purification in Phaseolus vulgaris: partial [Carvajal 1996]

Protein in Mus booduga: gray [Prasad 1997]
Substrates and products in Mus booduga: L-arginine + H2O -> L-ornithine + urea [Prasad 1997]
Metals and ions in Mus booduga: Mn2+ (activating) [Prasad 1997]
Inhibitors (-) in Mus booduga: L-lysine [Prasad 1997]; L-ornithine [Prasad 1997]
KM in Mus booduga: 8.3 mM for L-Arg [Prasad 1997]
Specific activity in Mus booduga: 1249 µmol/min/mg [Prasad 1997]
Source tissue in Mus booduga: liver [Prasad 1997]

Protein in Pista pacifica: studied in [O'Malley 1974]
Substrates and products in Pista pacifica: L-arginine + H2O -> L-ornithine + urea [O'Malley 1974]
Metals and ions in Pista pacifica: Mn2+ (activating) [O'Malley 1974]
Subunits in Pista pacifica: oligomer (x * 34000, SDS-PAGE) [O'Malley 1974]
Molecular weight in Pista pacifica: 34000 Da (x * 34000, SDS-PAGE) [O'Malley 1974]
pH optimum in Pista pacifica: 10.5 [O'Malley 1974]
Temperature optimum in Pista pacifica: 60 °C [O'Malley 1974]

Protein in Iris x hollandica: studied in [Boutin 1982]
Substrates and products in Iris x hollandica: L-arginine + H2O -> L-ornithine + urea [Boutin 1982]
Metals and ions in Iris x hollandica: Mn2+ (activating) [Boutin 1982]
Source tissue in Iris x hollandica: bulb [Boutin 1982]
Subunits in Iris x hollandica: hexamer (6 * 36500, SDS-PAGE) [Boutin 1982]
Molecular weight in Iris x hollandica: 36500 Da (6 * 36500, SDS-PAGE) [Boutin 1982]; 191000 Da (gel filtration) [Boutin 1982]

Protein in Cyprinus carpio: arg2C (Q4A3J0), arg2B (Q4A3J1), arg1 (Q4A3J2), arg2A (Q4A4U9) (arg2C (Q4A3J0): and highly homologous sequence variants Q4A4U9, Q4A3J1, isoform arginase II; isoform arginase II; arg2B (Q4A3J1): and highly homologous sequence variants Q4A4U9, Q4A3J0, isoform arginase II; isoform arginase II; arg1 (Q4A3J2): isoform arginase I; isoform arginase I; arg2A (Q4A4U9): and highly homologous sequence variants Q4A3J1, Q4A3J0, isoform arginase II; isoform arginase II) [Joerink 2006]
Inhibitors (-) in Cyprinus carpio: Nomega-hydroxy-L-arginine [Joerink 2006]
Source tissue in Cyprinus carpio: kidney (mid kidney, basal enzyme expression) [Joerink 2006]; liver (highest expression of all organs examined) [Joerink 2006]; macrophage (cultured head-kidney derived macrophages, significant enzyme activity, inhibitable by Nomega-hydroxy-L-arginine and induced by dibutyryl cyclic adenosine) [Joerink 2006]; macrophage (cultured head-kidney derived macrophages, significant enzyme activity, inhibitable by Nomega-hydroxy-L-arginine, not inducible by dibutyryl cyclic adenosine) [Joerink 2006]; enzyme found in all organs examined [Joerink 2006]

Protein in Salmo salar: LOC100500786 (A0A1S3NED8), LOC106599105 (A0A1S3R1W2), ARGI1 (B5XDG2), ARGI2 (C0H9C1) [Benedicenti 2017]
Expression in Salmo salar: down-regulated (arginase type I is down regulated during parasite infections) [Benedicenti 2017]; up-regulated (arginase type I is induced by proinflammatory stimuli) [Benedicenti 2017]
Names used in Salmo salar: arginase 1a [Benedicenti 2017]; arginase 1b [Benedicenti 2017]; arginase 2a [Benedicenti 2017]; arginase 2b [Benedicenti 2017]

Protein in Xanthoria parietina: enzyme additionally shows lectin function, binding to the cell wall of both homologous and heterologous algae [Legaz 2004]
Substrates and products in Xanthoria parietina: L-arginine + H2O -> L-ornithine + urea [Legaz 2004]
Metals and ions in Xanthoria parietina: Mn2+ (required for catalysis, enhances lectin function of enzyme) [Legaz 2004]
Inhibitors (-) in Xanthoria parietina: Ca2+ (inhibitory to enzymic activity in presence of Mn2+, enhances lectin function of enzyme) [Legaz 2004]; binding to lectins is inhibitory to enzymic activity, which is recovered after desorption of the lectin with alpha-D-galactose [Legaz 2004]
Localisation in Xanthoria parietina: extracellular [Legaz 2004]

Protein in Equus caballus: studied in [Bach 1958, Greenberg 1956, Grody 1987]
Substrates and products in Equus caballus: L-arginine + H2O -> L-ornithine + urea [Bach 1958, Greenberg 1956, Grody 1987]
Molecular weight in Equus caballus: 138000 Da (sedimentation analysis) [Greenberg 1956]
pH optimum in Equus caballus: 10 (with Mn2+) [Greenberg 1956]
pH range in Equus caballus: 6.5-11 [Greenberg 1956]

Protein in Glycine hispida: var. Cheepewa [Dumitru 1973]
Substrates and products in Glycine hispida: canavanine + H2O -> urea + NH2OCH2CH2CH(NH2)COOH [Dumitru 1973]; L-arginine + H2O -> L-ornithine + urea [Dumitru 1973]
KM in Glycine hispida: 50 mM for L-Arg [Dumitru 1973]
Molecular weight in Glycine hispida: 138000 Da (gel filtration) [Dumitru 1973]

Protein in Neurospora crassa: multiple forms [Borkovich 1987, Grody 1987]
Substrates and products in Neurospora crassa: L-arginine + H2O -> L-ornithine + urea [Borkovich 1987, Grody 1987]
Subunits in Neurospora crassa: hexamer (6 * 38300, SDS-PAGE) [Borkovich 1987]
Molecular weight in Neurospora crassa: 38300 Da (6 * 38300, SDS-PAGE) [Borkovich 1987]; 266000 Da (gel filtration) [Borkovich 1987]

Protein in Cynara cardunculus var. scolymus: studied in [Wright 1981]
Substrates and products in Cynara cardunculus var. scolymus: L-arginine + H2O -> L-ornithine + urea [Wright 1981]
Metals and ions in Cynara cardunculus var. scolymus: Mn2+ (activating) [Wright 1981]
Source tissue in Cynara cardunculus var. scolymus: tuber [Wright 1981]

Protein in Felis catus: isoforms arginase-I and arginase-II [Jung 2006]
Inhibitors (-) in Felis catus: S-(2-boronoethyl)-L-cysteine (inhibition results in in reduced fractional shortening, maximal rate of shortening, and relengthening of myocyte contractions) [Jung 2006]
Source tissue in Felis catus: heart (normal and hypertrophied feline myocardium, both isoforms arginase-I and arginase-II in crude myocardial homogenate. Arginase-I is downregulated in left ventricular hypertrophy) [Jung 2006]; myocyte (isolated cardiac myocyte shows only isoform arginase-I) [Jung 2006]

Protein in Capra capra: studied in [Wu 2009]
Function in Capra capra: physiological function (regulating synthesis of nitric oxide, proline, polyamine) [Wu 2009]
Source tissue in Capra capra: allantoic fluid [Wu 2009]
Names used in Capra capra: arginase [Wu 2009]

Protein in Plasmodium berghei: studied in [Dowling 2010]
Substrates and products in Plasmodium berghei: L-arginine + H2O -> L-ornithine + urea [Dowling 2010]
Function in Plasmodium berghei: physiological function (comparison of the infectivity of arg- and wild-type Plasmodium berghei by inoculation of mice using sporozoites dissected from mosquito salivary glands shows a significant reduction in infectivity in the arg- strain 40 h postinfection) [Dowling 2010]
Application in Plasmodium berghei: medicine (comparison of the infectivity of arg- and wild-type Plasmodium berghei by inoculation of mice using sporozoites dissected from mosquito salivary glands shows a significant reduction in infectivity in the arg- strain 40 h postinfection) [Dowling 2010]

Protein in Gallus gallus: studied in [Grazi 1972, Grody 1987]
Substrates and products in Gallus gallus: L-arginine + H2O -> L-ornithine + urea [Grazi 1972, Grody 1987]
Source tissue in Gallus gallus: liver [Grazi 1972, Grody 1987]

Protein in Canavalia ensiformis: studied in [Downun 1983]
Substrates and products in Canavalia ensiformis: L-arginine + H2O -> L-ornithine + urea [Downun 1983]
Localisation in Canavalia ensiformis: mitochondrion [Downun 1983]

Protein in Canis lupus familiaris / Platyrrhini: studied in [Grody 1987]
Substrates and products in Canis lupus familiaris / Platyrrhini: L-arginine + H2O -> L-ornithine + urea [Grody 1987]
Source tissue in Canis lupus familiaris / Platyrrhini: liver [Grody 1987]

Protein in Helicobacter pylori ATCC 43504: gene rocF [McGee 2004]
Natural substrates and products in Helicobacter pylori ATCC 43504: L-arginine + H2O -> L-ornithine + urea (enzyme is involved in acid resistance and inhibits host nitric oxide production) [McGee 2004]
Substrates and products in Helicobacter pylori ATCC 43504: L-arginine + H2O -> L-ornithine + urea [McGee 2004]

Protein in Penicillium chrysogenum KJ185377.1: studied in [El-Sayed 2014]
Natural substrates and products in Penicillium chrysogenum KJ185377.1: L-arginine + H2O -> L-ornithine + urea [El-Sayed 2014]
Substrates and products in Penicillium chrysogenum KJ185377.1: L-phenylalanine + H2O -> 2-oxo-3-phenylpropanoate + NH3 [El-Sayed 2014]

Protein in Geobacillus thermodenitrificans NG80-2: A4IJM8 [Huang 2016]
Natural substrates and products in Geobacillus thermodenitrificans NG80-2: L-arginine + H2O -> L-ornithine + urea [Huang 2016]
Substrates and products in Geobacillus thermodenitrificans NG80-2: L-arginine + H2O -> L-ornithine + urea (the biosynthesis yield of L-ornithine by the purified enzyme is 36.9 g/l, and the molar yield is 97.2%) [Huang 2016]

Protein in Rhodobacter capsulatus E1F1: E1F1 [Moreno-Vivian 1992]
Substrates and products in Rhodobacter capsulatus E1F1: L-arginine + H2O -> L-ornithine + urea [Moreno-Vivian 1992]

Protein in Mus musculus B6/129: hybrid B6/129 [Bivalacqua 2007]
Natural substrates and products in Mus musculus B6/129: L-arginine + H2O -> L-ornithine + urea [Bivalacqua 2007]

Protein in Bacillus anthracis 7702: 7702 [Viator 2008]
Substrates and products in Bacillus anthracis 7702: L-arginine + H2O -> L-ornithine + urea [Viator 2008]

Protein in Leishmania mexicana MNYC/BZ/62/M379: ARG (Q6TUJ5) [D'Antonio 2013]
Natural substrates and products in Leishmania mexicana MNYC/BZ/62/M379: L-arginine + H2O -> L-ornithine + urea [D'Antonio 2013]

Protein in Bacillus subtilis 168: rocF (P39138) [Yu 2013]
Natural substrates and products in Bacillus subtilis 168: L-arginine + H2O -> L-ornithine + urea [Yu 2013]

Protein in no activity in Sus scrofa: in enterocytes of suckling piglets or in rapidly growing porcine placentae [Wu 2009]

References:
[Bach 1958] Bach, S.J.; Killip, J.D. Purification and crystallisation of arginase (1958), Biochim. Biophys. Acta, 29, 273-280.
[Greenberg 1956] Greenberg, D.M.; Bagot A.E.; Roholt, O.A. Liver arginase. III. Properties of highly purified arginase (1956), Arch. Biochem. Biophys., 62, 446-453.
[Grazi 1972] Grazi, E.; Magri, E. Molecular characteristics of chicken liver arginase (1972), Biochem. J., 126, 667-674.
[Dumitru 1973] Dumitru, J.F. Study of L-arginine amidinohydrolase from vegetable origin. Purification, crystallization and molecular weight (1973), Acta Vitaminol. Enzymol., 27, 207-210.
[O'Malley 1974] O'Malley, K.L.; Terwilliger, R.C. Structure and properties of arginase from the polychaete annelid Pista pacifica Berkeley (1974), Biochem. J., 143, 591-597.
[Wright 1981] Wright, L.C.; Brady, C.J.; Hinde, R.W. Purification and properties of the arginase from Jerusalem artichoke tubers (1981), Phytochemistry, 20, 2641-2645.
[Boutin 1982] Boutin, J. Purification, properties and subunit structure of arginase from Iris bulbs (1982), Eur. J. Biochem., 127, 237-243.
[Downun 1983] Downun, K.R.; Rosenthal, G.A.; Cohen, W.S. L-Arginine and L-canavanine metabolism in jack bean, Canavalia ensiformis (L.) DC. and soybean, Glycine max (L.) Merr. (1983), Plant Physiol., 73, 965-968.
[Martin-Falquina 1984] Martin-Falquina, A.; Legaz, M.E. Purification and properties of the constitutive arginase of Evernia prunastri (1984), Plant Physiol., 76, 1065-1069.
[Borkovich 1987] Borkovich, K.A.; Weiss, R.L. Purification and characterization of arginase from Neurospora crassa (1987), J. Biol. Chem., 262, 7081-7086.
[Grody 1987] Grody, W.W.; Dizikes, G.J.; Cederbaum, S.D. Human arginase isozymes (1987), Isozymes Curr. Top. Biol. Med. Res., 13, 181-214.
[Planelles 1987] Planelles, V.; Legaz, M.E. Purification and some properties of the secreted arginase of the lichen Evernia prunastri and its regulation by usnic acid (1987), Plant Sci., 51, 9-16.
[Green 1989] Green, S.M.; Eisenstein, E.; McPhie, P.; Hensley, P. The purification and characterization of arginase from Saccharomyces cerevisiae (1989), J. Biol. Chem., 265, 1601-1607.
[Moreno-Vivian 1992] Moreno-Vivian, C.; Soler, G.; Castillo, F. Arginine catabolism in the phototrophic bacterium Rhodobacter capsulatus E1F1. Purification and properties of arginase (1992), J. Biochem., 204, 531-537.
[Kang 1990] Kang, J.H.; Cho, Y.D. Purification and properties of arginase from soybean, Glycine max, axes (1990), Plant Physiol., 93, 1230-1234.
[Carvajal 1996] Carvajal, N.; Olave, N.; Salas, M.; Uribe, E.; Enriquez, S. Properties of an arginase from the cotyledons of Phaseolus vulgaris (1996), Phytochemistry, 41, 373-376.
[Kanda 1997] Kanda, M.; Ohgishi, K.; Hanawa, T.; Saito, Y. Arginase of Bacillus brevis Nagano: Purification, properties, and implication in gramicidin S biosynthesis (1997), Arch. Biochem. Biophys., 344, 37-42.
[Prasad 1997] Prasad, G.V.; Lokanatha, V.; Sreekanth, K.; Rajendra, W. Purification and kinetic properties of Mus booduga (gray) hepatic arginase (1997), J. Enzyme Inhib., 12, 255-272.
[McGee 2004] McGee, D.J.; Zabaleta, J.; Viator, R.J.; Testerman, T.L.; Ochoa, A.C.; Mendz, G.L. Purification and characterization of Helicobacter pylori arginase, RocF: unique features among the arginase superfamily (2004), Eur. J. Biochem., 271, 1952-1962.
[Jung 2006] Jung, A.S.; Kubo, H.; Wilson, R.; Houser, S.R.; Margulies, K.B. Modulation of contractility by myocyte-derived arginase in normal and hypertrophied feline myocardium (2006), Am. J. Physiol. Heart Circ. Physiol., 290, H1756-H1762.
[Thengchaisri 2006] Thengchaisri, N.; Hein, T.W.; Wang, W.; Xu, X.; Li, Z.; Fossum, T.W.; Kuo, L. Upregulation of arginase by H2O2 impairs endothelium-dependent nitric oxide-mediated dilation of coronary arterioles (2006), Arterioscler. Thromb. Vasc. Biol., 26, 2035-2042.
[Legaz 2004] Legaz, M.E.; Fontaniella, B.; Millanes, A.M.; Carlos, V. Secreted arginases from phylogenetically farrelated lichen species act as cross-recognition factors for two different algal cells (2004), Eur. J. Cell Biol., 83, 435-446.
[Zhang 2004] Zhang, C.; Hein, T.W.; Wang, W.; Miller, M.W.; Fossum, T.W.; McDonald, M.M.; Humphrey, J.D.; Kuo, L. Upregulation of vascular arginase in hypertension decreases nitric oxide-mediated dilation of coronary arterioles (2004), Hypertension, 44, 935-943.
[Joerink 2006] Joerink, M.; Savelkoul, H.F.; Wiegertjes, G.F. Evolutionary conservation of alternative activation of macrophages: structural and functional characterization of arginase 1 and 2 in carp (Cyprinus carpio L.) (2006), Mol. Immunol., 43, 1116-1128.
[Bivalacqua 2007] Bivalacqua, T.J.; Burnett, A.L.; Hellstrom, W.J.; Champion, H.C. Overexpression of arginase in the aged mouse penis impairs erectile function and decreases eNOS activity: influence of in vivo gene therapy of anti-arginase (2007), Am. J. Physiol. Heart Circ. Physiol., 292, H1340-H1351.
[Viator 2008] Viator, R.J.; Rest, R.F.; Hildebrandt, E.; McGee, D.J. Characterization of Bacillus anthracis arginase: effects of pH, temperature, and cell viability on metal preference (2008), BMC Biochem., 9, 15.
[Wu 2009] Wu, G.; Bazer, F.W.; Davis, T.A.; Kim, S.W.; Li, P.; Marc Rhoads, J.; Carey Satterfield, M.; Smith, S.B.; Spencer, T.E.; Yin, Y. Arginine metabolism and nutrition in growth, health and disease (2009), Amino Acids, 37, 153-168.
[Dowling 2010] Dowling, D.P.; Ilies, M.; Olszewski, K.L.; Portugal, S.; Mota, M.M.; Llinas, M.; Christianson, D.W. Crystal structure of arginase from Plasmodium falciparum and implications for L-arginine depletion in malarial infection (2010), Biochemistry, 49, 5600-5608.
[Gotoh 2010] Gotoh, T.; Kikuchi, K.; Kagaya, A.; Inoue, S. Direct production of L-ornithine from casein by commercial digestive enzymes and in situ activated arginase (2010), Bioprocess Biosyst. Eng., 33, 773-777.
[D'Antonio 2013] D'Antonio, E.L.; Ullman, B.; Roberts, S.C.; Dixit, U.G.; Wilson, M.E.; Hai, Y.; Christianson, D.W. Crystal structure of arginase from Leishmania mexicana and implications for the inhibition of polyamine biosynthesis in parasitic infections (2013), Arch. Biochem. Biophys., 535, 163-176.
[El-Sayed 2014] El-Sayed, A.S.; Shindia, A.A.; Diab, A.A.; Rady, A.M. Purification and immobilization of L-arginase from thermotolerant Penicillium chrysogenum KJ185377.1; with unique kinetic properties as thermostable anticancer enzyme (2014), Arch. Pharm. Res., 0, doi.org/10.1007/s12272-014-0498-y.
[Yu 2013] Yu, J.J.; Park, K.B.; Kim, S.G.; Oh, S.H. Expression, purification, and biochemical properties of arginase from Bacillus subtilis 168 (2013), J. Microbiol., 51, 222-228.
[Huang 2016] Huang, K.; Mu, W.; Zhang, T.; Jiang, B.; Miao, M. Cloning, expression, and characterization of a thermostable L-arginase from Geobacillus thermodenitrificans NG80-2 for L-ornithine production (2016), Biotechnol. Appl. Biochem., 63, 391-397 .
[Benedicenti 2017] Benedicenti, O.; Wang, T.; Wangkahart, E.; Milne, D.J.; Holland, J.W.; Collins, C.; Secombes, C.J. Characterisation of arginase paralogues in salmonids and their modulation by immune stimulation/ infection (2017), Fish Shellfish Immunol., 61, 138-151 .
[Benucci 2017] Benucci, I.; Fiorelli, V.; Lombardelli, C.; Liburdi, K.; Esti, M. Kinetic characterization of arginase from Saccharomyces cerevisiae during alcoholic fermentation at different temperatures (2017), LWT-Food Sci. Technol., 82, 268-273 .